Caption: Metabolic engineering strategies targeting the pentose phosphate pathway (PPP) in Bacillus subtilis to enhance riboflavin production, including carbon flux redirection via the gluconate pathway
Paper: Regulation of Riboflavin Biosynthesis in Microorganisms and Construction of the Advanced Overproducers of This Vitamin. Justyna Ruchala, et al. Int J Mol Sci. 2025 Jul;26(13). PMC12542839, F2
Pathway figure: Riboflavin Biosynthesis in Microorganisms and Construction of the Advanced Overproducers of This Vitamin
